TPCN2
Organism: Homo sapiens

Complexes listed under this subunit:
TPCN2 x2 [PDB; PDB:6nq2, PDB:6nq0, PDB:8ouo, PDB:6nq1]